Pathway: glycolysis
Organism: Saccharopolyspora erythraea (strain ATCC 11635 / DSM 40517 / JCM 4748 / NBRC 13426 / NCIMB 8594 / NRRL 2338)

Class: Carbohydrate degradation

Sub-pathway: D-glyceraldehyde 3-phosphate from glycerone phosphate
Step 1 of 1: Triosephosphate isomerase, gene tpiA (SACE_2145), UniProt A4FBM6, EC 5.3.1.1
  D-glyceraldehyde 3-phosphate = dihydroxyacetone phosphate [RHEA:18585]
  Location: Cytoplasm
  Evidence for the pathway: by sequence model

Sub-pathway: pyruvate from D-glyceraldehyde 3-phosphate
Step 2 of 5: Phosphoglycerate kinase, gene pgk (SACE_2144), UniProt A4FBM5, EC 2.7.2.3
  (2R)-3-phosphoglycerate + ATP = (2R)-3-phospho-glyceroyl phosphate + ADP [RHEA:14801]
  Location: Cytoplasm
  Evidence for the pathway: by sequence model
Step 4 of 5: Enolase, gene eno (SACE_0838), UniProt A4F804, EC 4.2.1.11
  (2R)-2-phosphoglycerate = phosphoenolpyruvate + H2O [RHEA:10164]
  Cofactors: Mg(2+)
  Location: Cytoplasm. Secreted. Cell surface
  Function: Catalyzes the reversible conversion of 2-phosphoglycerate (2-PG) into phosphoenolpyruvate (PEP). It is essential for the degradation of carbohydrates via glycolysis.
  Evidence for the pathway: by sequence model
